Integration of the different components of ethylene, cytokinin, ABA and light signaling in multistep phosphorelay during drought and osmotic/salt stress
Signal Integration in Plant Abiotic Stress Responses via Multistep Phosphorelay Signaling. Jan Skalak, et al. Front Plant Sci. 2021;12:644823. PMC7925916, F2

Integration of the different components of ethylene, cytokinin, ABA and light signaling in multistep phosphorelay during drought and osmotic/salt stress. (A) Drought stress stimulates ABA and ethylene content while reducing the endogenous levels of cytokinins. Both cytokinin-responsive HKs AHK2, AHK3, and AHK4 as well as cytokinin-independent AHK1 and AHK5 contribute to the drought-regulated MSP activity. Strong crosstalk (mostly mutually negative) occurs between MSP and canonical ABA signaling. Ethylene response factors (ERFs) are also induced and play mostly positive role in stress responses. (B) Like drought, osmotic/salt stress also stimulates ABA and ethylene production, thus activating ABA and ethylene signaling components, while downregulating cytokinin levels and the expression of its downstream signaling components. Also, expression of ETR1 is reduced, enabling the continued activity and participation of downstream components of ethylene signaling (EIL1, EIN3, and ERFs) in the activation of different response factors necessary for the osmotic/salt stress response. Phytochromes are also implicated to be involved in drought and osmotic/salt stress responses, particularly phyB which was shown to enhance osmotic and drought tolerance. See the main text for a detailed description of each signaling pathway and their crosstalk in response to stress. Color code: MSP signaling is depicted in green, ethylene signaling in blue, light signaling in ochre, abscisic acid in purple. The His/Asp phosphorylation is depicted by circled P in bright yellow, Ser/Thr/Tyr phosphorylation in orange. Created with BioRender.com.

Possible Homo sapiens genes, matched automatically to the figure's text: PINX1, SOD2, SOD1, SOD3, AK1, NEUROG1, CBL, DLD, ARRB1, HAT1, MAP2K3, ARRB2, ETF1, MECR, HAL
